Pathway: pyruvate fermentation to lactate
Organism: Malacoplasma penetrans (strain HF-2) (Mycoplasma penetrans)

Class: Fermentation

Sub-pathway: (S)-lactate from pyruvate
Step 1 of 1: L-lactate dehydrogenase, gene ldh (MYPE9640), UniProt Q8EUG3, EC 1.1.1.27
  (S)-lactate + NAD(+) = pyruvate + NADH + H(+) [RHEA:23444]
  Location: Cytoplasm
  Evidence for the pathway: by sequence model
